Curated chemical-gene interactions, Comparative Toxicogenomics Database
Organism: Rattus norvegicus

The compound binds to protein:
- Fkbp1a (PMID 17438408)

Compound: zotarolimus (MeSH C489443)
